Organism: Clostridium perfringens ATCC 13124
Source: RegPrecise 3
Regulator type: RNA regulatory element
Size: 3 genes in 1 operons
Method: comparative genomics reconstruction; positions are relative to the first gene's start codon

Regulated operons:
- rplU-ysxB-rpmA. Element: GGCTTTTGTAAACCG... at -89 (score 27). Genes: rplU (CPF_2385): LSU ribosomal protein L21p; ysxB (CPF_2384): FIG139598: Potential ribosomal protein; rpmA (CPF_2383): LSU ribosomal protein L27p.

Regulon: L21_leader regulon
Biological process: Ribosome biogenesis
Regulator family: RF00559
Regulog: L21_leader - Clostridiaceae
